Threonine degradation

Organism: Oryza sativa
Source: Plant Reactome R-OSA-1119271; GO: L-threonine catabolic process (GO:0006567)

Threonine serves as precursor for isoleucine biosynthesis, hence deaminated by plastid localized dehydratases to produce 2-oxobutyrate which further converts into isoleucine. This reaction can be viewed in isoleucine biosynthesis pathway. Threonine aldolase catalyzes the reversible conversion of threonine to glycine plus acetaldehyde (Joshi et al., 2006). The alternative reaction, deamination of threonine to 2-oxobutyrate is catalyzed by threonine dehydrogenase. This enzyme has not been identified yet in plants.
Data source: RiceCyc
Evidence (PubMed): 26384576, 17172352

Parent pathway: Amino acid catabolism

Steps, following the curated links (steps without a link are placed after those that make their inputs):

Reaction 1: Formation of 2-aminoacetate from L-Thr
Inputs: L-Thr + NAD+
Outputs: 2-amino-3-oxobutanoate + NADH + H+
Location: cytosol
L-threonine is converted to 2-amino-3-oxobutanoate by L-threonine 3-dehydrogenase. Gene encoding this enzyme is not known yet in plants.
Where:
  L-Thr = L-threonine zwitterion
  2-amino-3-oxobutanoate = L-2-amino-3-oxobutanoic acid zwitterion

Reaction 2: Formation of amino acetone
Inputs: 2-amino-3-oxobutanoate
Outputs: aminoacetone + CO2
Location: cytosol
This reaction is spontaneous reaction.
Next: step 3

Reaction 3: Methylglyoxal formation from amino acetone
Inputs: aminoacetone [cytosol] + H2O + O2 [cytosol]
Outputs: NH3 [cytosol] + H2O2 [cytosol] + MGXL [cytosol]
Catalysed by: Amine oxidase [cytosol], primary methylamine oxidase activity (EC 1.4.3.21)
Where:
  MGXL = methylglyoxal
  Amine oxidase = any of Amine oxidase (Os06g0338200), Amine oxidase (Os06g0338700), Amine oxidase (Os07g0572100)

Reaction 4: Threonine to glycine formation
Inputs: L-Thr
Outputs: Gly + CH3CHO
Location: cytosol
Catalysed by: Threonine aldolase (Os04g0516600), L-allo-threonine aldolase activity (EC 4.1.2.49)
Where:
  Gly = glycine zwitterion
  CH3CHO = acetaldehyde

Genes (4): Os04g0516600, Os06g0338200, Os06g0338700, Os07g0572100